EC 2.4.1.117: dolichyl-phosphate beta-glucosyltransferase (BRENDA)
Reaction: UDP-glucose + dolichyl phosphate = UDP + dolichyl beta-D-glucosyl phosphate
Class: Transferases > Glycosyltransferases > Hexosyltransferases
Synonyms: glucosyltransferase, uridine diphosphoglucose-dolichol, polyprenyl phosphate:UDP-D-glucose glucosyltransferase, UDP-glucose dolichyl-phosphate glucosyltransferase, UDP-glucose:dolichol phosphate glucosyltransferase, UDP-glucose:dolicholphosphoryl glucosyltransferase, UDP-glucose:dolichyl monophosphate glucosyltransferase, UDP-glucose:dolichyl phosphate glucosyltransferase, UDP-glucose:dolichyl-phosphate glucosyltransferase, UDP-glucose:dolichylphosphate glucosyltransferase, wollknäuel
BRENDA pathways: dolichyl-diphosphooligosaccharide biosynthesis
KEGG pathways: N-Glycan biosynthesis
MetaCyc pathways: protein N-glycosylation initial phase (eukaryotic)

Protein in Zea mays: L. inbred A 636 [Riedell 1988, Miernyk 1991]
Substrates and products in Zea mays: UDP-glucose + dolichyl phosphate -> UDP + dolichyl beta-D-glucosyl phosphate [Riedell 1988, Miernyk 1991]
Metals and ions in Zea mays: Ca2+ (divalent cation required, efficiency of activiation in descending order: Mg2+, Mn2+, Ca2+, Co2+, Zn2+) [Riedell 1988]; Co2+ (divalent cation required, efficiency of activiation in descending order: Mg2+, Mn2+, Ca2+, Co2+, Zn2+) [Riedell 1988]; Mg2+ (Km: 0.7 mM) [Riedell 1988, Miernyk 1991]; Mg2+ (divalent cation required, efficiency of activiation in descending order: Mg2+, Mn2+, Ca2+, Co2+, Zn2+) [Riedell 1988]; Mn2+ (divalent cation required, efficiency of activiation in descending order: Mg2+, Mn2+, Ca2+, Co2+, Zn2+) [Riedell 1988]; Zn2+ (divalent cation required, efficiency of activiation in descending order: Mg2+, Mn2+, Ca2+, Co2+, Zn2+) [Riedell 1988]
Activators (+) in Zea mays: detergent (required for maximum activity, optimum for Triton X-100: 0.015%) [Riedell 1988, Miernyk 1991]; Triton X-100 (required for optimal activity, 0.01-0.015%) [Riedell 1988]
Inhibitors (-) in Zea mays: tunicamycin [Riedell 1988]; UDP [Riedell 1988, Miernyk 1991]; UMP [Riedell 1988, Miernyk 1991]; tunicamycin (50% inhibition at 0.04 mg per ml) [Miernyk 1991]; UDP-glucuronic acid [Miernyk 1991]
Ki in Zea mays: 0.14 mM for UDP [Riedell 1988]; 0.66 mM for UMP [Riedell 1988]; 0.0076 mM for UDP-glucuronic acid [Miernyk 1991]; 0.15 mM for UDP [Miernyk 1991]; 0.65 mM for UMP [Miernyk 1991]
KM in Zea mays: 0.0005 mM for UDP-glucose [Miernyk 1991]; 0.0012 mM for dolichyl phosphate [Miernyk 1991]
Localisation in Zea mays: microsome (membrane) [Riedell 1988]; microsome [Miernyk 1991]
Source tissue in Zea mays: endosperm (culture) [Riedell 1988]; endosperm [Miernyk 1991]
pH optimum in Zea mays: 6.5 [Riedell 1988]; 7.5 [Miernyk 1991]
Storage in Zea mays: -70°C, up to 4 weeks [Miernyk 1991]
Purification in Zea mays: partial [Miernyk 1991]

Protein in Acanthamoeba castellanii: studied in [Villemez 1979]
Natural substrates and products in Acanthamoeba castellanii: synthesis of dolichyl D-glucosyl phosphate, a glucosyl donor in the formation of lipid-linked core oligosaccharides [Villemez 1979]; UDP-glucose + dolichyl phosphate <=> UDP + dolichyl beta-D-glucosyl phosphate [Villemez 1979]
Substrates and products in Acanthamoeba castellanii: no substrate: GDP-D-glucose, UDP-D-glucuronic acid, UDP-N-acetyl-D-glucosamine, UDP-D-xylose [Villemez 1979]; UDP-glucose + ficaprenyl phosphate <=> UDP + ficaprenyl beta-D-glucosyl phosphate [Villemez 1979]; UDP-glucose + solanesyl phosphate <=> UDP + solanesyl beta-D-glucosyl phosphate [Villemez 1979]
Metals and ions in Acanthamoeba castellanii: Mg2+ (divalent cation required, either Mg2+ or Mn2+, Mn2+ stimulates the enzyme to a greater extent than Mg2+ at low concentrations, Mg2+ stimulates to a greater extent than Mn2+ at high concentration, but each is maximally effective at a concentration around 8 mM) [Villemez 1979]; Mn2+ (divalent cation required, either Mg2+ or Mn2+, Mn2+ stimulates the enzyme to a greater extent than Mg2+ at low concentrations, Mg2+ stimulates to a greater extent than Mn2+ at high concentration, but each is maximally effective at a concentration around 8 mM) [Villemez 1979]
Activators (+) in Acanthamoeba castellanii: Reducing agent (required) [Villemez 1979]
Inhibitors (-) in Acanthamoeba castellanii: EDTA (inhibition reversed by MgCl2) [Villemez 1979]; UDP (competitive) [Villemez 1979]; UMP (reversible) [Villemez 1979]
KM in Acanthamoeba castellanii: 0.0045 mM for dolichyl phosphate [Villemez 1979]; 0.0091 mM for UDP-glucose [Villemez 1979]
Localisation in Acanthamoeba castellanii: soluble [Villemez 1979]
Source tissue in Acanthamoeba castellanii: cyst [Villemez 1979]
pH optimum in Acanthamoeba castellanii: 7 [Villemez 1979]
pH range in Acanthamoeba castellanii: 5.6-8.8 (pH 5.6: 25% of maximum activity, pH 8.8: about 40% of maximum activity) [Villemez 1979]
Temperature optimum in Acanthamoeba castellanii: 30 °C [Villemez 1979]
Thermal stability in Acanthamoeba castellanii: 30 °C (2 h, 50% loss of activity) [Villemez 1979]; 52 °C (10 min, complete loss of activity) [Villemez 1979]
Storage in Acanthamoeba castellanii: -20°C, indefinitely stable below [Villemez 1979]; 4°C, stable for several days [Villemez 1979]

Protein in Homo sapiens: studied in [Matern 1990, Matern 1989, Gartung 1994]
Reaction and mechanism in Homo sapiens: UDP-alpha-D-glucose + dolichyl phosphate = UDP + dolichyl beta-D-glucosyl phosphate (sequential mechanism) [Matern 1989]
Substrates and products in Homo sapiens: UDP-glucose + dolichyl phosphate -> UDP + dolichyl beta-D-glucosyl phosphate [Matern 1990, Matern 1989]
Metals and ions in Homo sapiens: Ca2+ (divalent cation required, maximum stimulation in presence of Ca2+. Co2+, Mg2+ or Mn2+ can replace Ca2+) [Matern 1989]; Co2+ (divalent cation required, maximum stimulation in presence of Ca2+. Co2+, Mg2+ or Mn2+ can replace Ca2+) [Matern 1989]; Mg2+ (divalent cation required, maximum stimulation in presence of Ca2+. Co2+, Mg2+ or Mn2+ can replace Ca2+) [Matern 1989]; Mn2+ (divalent cation required, maximum stimulation in presence of Ca2+. Co2+, Mg2+ or Mn2+ can replace Ca2+) [Matern 1989]
Activators (+) in Homo sapiens: Phospholipid (required, phosphatidylethanolamine most effective) [Matern 1990]
Inhibitors (-) in Homo sapiens: UDP (competitive) [Matern 1990]; UDP [Matern 1989]
Ki in Homo sapiens: 0.1 mM for UDP (at pH 7.2) [Matern 1989]; 0.17 mM for UDP (at pH 5.3) [Matern 1989]
KM in Homo sapiens: 0.00015 mM for UDP-glucose (pH 7.2) [Matern 1989]; 0.00033 mM for UDP-glucose (pH 5.3) [Matern 1989]
Localisation in Homo sapiens: microsome [Matern 1990, Matern 1989]; endoplasmic reticulum [Gartung 1994]
Source tissue in Homo sapiens: liver [Matern 1990, Matern 1989, Gartung 1994]
Subunits in Homo sapiens: x * 36000, SDS-PAGE [Matern 1990]
Molecular weight in Homo sapiens: 36000 Da (x * 36000, SDS-PAGE) [Matern 1990]
pH optimum in Homo sapiens: 5.3 (second optimum at pH 7.2) [Matern 1989]; 7.2 (second optimum at pH 5.3) [Matern 1989]
Stability in Homo sapiens: uridine or UDPglucuronic acid, 5 mM, protects solubilized enzyme against rapid inactivation [Matern 1990]
Renaturation in Homo sapiens: 5 mM uridine or UDPglucuronic acid reconstitutes inactivated enzyme [Matern 1990]

Protein in Candida albicans: strain ATCC 26555 [Arroyo-Flores 2000]; studied in [Rodriguez-Bonilla 1998, Lopez-Romero 2000]
Substrates and products in Candida albicans: UDP-glucose + dolichyl phosphate -> UDP + dolichyl beta-D-glucosyl phosphate [Arroyo-Flores 2000]; UDP-glucose + dolichyl phosphate <=> UDP + dolichyl beta-D-glucosyl phosphate [Rodriguez-Bonilla 1998]
Metals and ions in Candida albicans: Ca2+ (no stimulation) [Arroyo-Flores 2000, Rodriguez-Bonilla 1998]; Mg2+ (Mg2+ required, not Mn2+, Ca2+) [Arroyo-Flores 2000]; Mn2+ (no stimulation) [Arroyo-Flores 2000, Rodriguez-Bonilla 1998]; Mg2+ (Mg2+ stimulates) [Rodriguez-Bonilla 1998]
Inhibitors (-) in Candida albicans: Amphomycin (IC50 0.04 mM) [Arroyo-Flores 2000]; Ca2+ (slight inhibition) [Arroyo-Flores 2000]; Mn2+ (slight inhibition) [Arroyo-Flores 2000]; UMP [Arroyo-Flores 2000, Rodriguez-Bonilla 1998]
Ki in Candida albicans: 0.3 mM for UMP [Arroyo-Flores 2000]; 0.1 mM for UMP [Rodriguez-Bonilla 1998]
IC50 in Candida albicans: 0.04 mM for Amphomycin (IC50 0.04 mM) [Arroyo-Flores 2000]
KM in Candida albicans: 0.05 mM for UDP-glucose [Arroyo-Flores 2000]; 0.104 mM for UDP-glucose [Rodriguez-Bonilla 1998]
pH optimum in Candida albicans: 7.5 (Tris/HCl buffer) [Arroyo-Flores 2000]
Temperature optimum in Candida albicans: 28 °C [Arroyo-Flores 2000]
Purification in Candida albicans: partial [Lopez-Romero 2000]

Protein in Vigna radiata var. radiata: mung bean [Drake 1991]
Natural substrates and products in Vigna radiata var. radiata: enzyme is involved in the biosynthesis of the lipid-linked oligosaccharides that are precursors of N-linked glycoproteins [Drake 1991]
Substrates and products in Vigna radiata var. radiata: UDP-glucose + dolichyl phosphate -> UDP + dolichyl beta-D-glucosyl phosphate [Drake 1991]
Metals and ions in Vigna radiata var. radiata: Ca2+ (CaCl2 cannot replace MgCl2 or MnCl2) [Drake 1991]; Mn2+ (MnCl2 stimulates at 1 mM, inhibits at higher concentration) [Drake 1991]
Inhibitors (-) in Vigna radiata var. radiata: EDTA [Drake 1991]; MnCl2 (stimulates at 1 mM, inhibits at higher concentration) [Drake 1991]
KM in Vigna radiata var. radiata: 0.002 mM for dolichyl phosphate [Drake 1991]; 0.027 mM for UDP-glucose [Drake 1991]
Localisation in Vigna radiata var. radiata: microsome [Drake 1991]
Subunits in Vigna radiata var. radiata: x * 39000, SDS-PAGE after photoaffinity labeling, catalytic subunit [Drake 1991]
Molecular weight in Vigna radiata var. radiata: 39000 Da (x * 39000, SDS-PAGE after photoaffinity labeling, catalytic subunit) [Drake 1991]
pH optimum in Vigna radiata var. radiata: 6-7 [Drake 1991]
Temperature optimum in Vigna radiata var. radiata: 37 °C (assay at) [Drake 1991]
Purification in Vigna radiata var. radiata: partial [Drake 1991]

Protein in Rattus norvegicus: rat [Behrens 1970]; studied in [Bossuyt 1993]
Substrates and products in Rattus norvegicus: UDP-glucose + dolichyl phosphate -> UDP + dolichyl beta-D-glucosyl phosphate [Behrens 1970]
Localisation in Rattus norvegicus: microsome [Behrens 1970]; microsome active centres are cytoplasmically oriented, activation by detergent may be conformation-dependent [Bossuyt 1993]
Source tissue in Rattus norvegicus: liver [Behrens 1970]

Protein in Saccharomyces cerevisiae: studied in [Heesen 1994]
Substrates and products in Saccharomyces cerevisiae: UDP-glucose + dolichyl phosphate -> UDP + dolichyl beta-D-glucosyl phosphate [Heesen 1994]
Localisation in Saccharomyces cerevisiae: endoplasmic reticulum [Heesen 1994]
Subunits in Saccharomyces cerevisiae: x * 38000, deduced from gene sequence [Heesen 1994]
Molecular weight in Saccharomyces cerevisiae: 38000 Da (x * 38000, deduced from gene sequence) [Heesen 1994]

Protein in Bos taurus: calf [Herscovics 1977]
Substrates and products in Bos taurus: UDP-glucose + dolichyl phosphate -> UDP + dolichyl beta-D-glucosyl phosphate [Herscovics 1977]
Localisation in Bos taurus: microsome [Herscovics 1977]
Source tissue in Bos taurus: pancreas [Herscovics 1977]

Protein in Drosophila sp. (in: flies): studied in [Haecker 2008]
Natural substrates and products in Drosophila sp. (in: flies): mutations in wollknäuel, a UDPglucose:dolichyl-phosphate glucosyltransferase involved in N-linked protein glycosylation, disrupts Drosophila embryo development by affecting the expression of a few key gene regulators. Reduced glycosylation efficiency in wol mutant embryos triggers the unfolded protein response. As a result, phosphorylation of eIF2a is increased [Haecker 2008]
Names used in Drosophila sp. (in: flies): UDP-glucose:dolichyl-phosphate glucosyltransferase [Haecker 2008]; wollknäuel [Haecker 2008]

References:
[Villemez 1979] Villemez, C.L.; Carlo, P.L. Properties of a soluble polyprenyl phosphate: UDP-D-glucose glucosyltransferase (1979), J. Biol. Chem., 254, 4814-4819.
[Herscovics 1977] Herscovics, A.; Bugge, B.; Jeanloz, R.W. Glucosyltransferase activity in calf pancreas microsomes. Formation of dolichyl D[14C]glucosyl phosphate and 14C-labeled lipid-linked oligosaccharides from UDP-D-[14C]glucose (1977), J. Biol. Chem., 252, 2271-2277.
[Behrens 1970] Behrens, N.H.; Leloir, L.F. Dolichol monophosphate glucose: an intermediate in glucose transfer in liver (1970), Proc. Natl. Acad. Sci. USA, 66, 153-159.
[Riedell 1988] Riedell, W.E.; Miernyk, J.A. Glycoprotein synthesis in maize endosperm cells. The nucleoside diphosphate-sugar:dolichol-phosphate glycosyltransferase (1988), Plant Physiol., 87, 420-426.
[Matern 1990] Matern, H.; Bolz, R.; Matern, S. Isolation and characterization of UDP-glucose dolichyl-phosphate glucosyltransferase from human liver (1990), Eur. J. Biochem., 190, 99-105.
[Matern 1989] Matern, H.; Matern, S. Control of dolichyl phosphoglucose formation in human liver microsomes. Kinetic and inhibition studies of nucleosides, nucleotides and analogues of UDPglucose (1989), Biochim. Biophys. Acta, 1004, 67-72.
[Drake 1991] Drake, R.R.; Kaushal, G.P.; Pastuszak, I.; Elbein, A.D. Partial purificaton, photoaffinity labeling, and properties of mung bean UDP-glucose:dolicholphosphate glucosyltransferase (1991), Plant Physiol., 97, 396-401.
[Miernyk 1991] Miernyk, J.A.; Riedell, W.E. Characterization of maize endosperm UDP-glucose:dolicholphosphate glucosyltransferase (1991), Phytochemistry, 30, 2865-2867.
[Arroyo-Flores 2000] Arroyo-Flores, B.L.; Rodriguez-Bonilla, J.; Villagomez-Castro, J.C.; Calvo-Mendez, C.; Flores-Carreon, A.; Lopez-Romero, E. Biosynthesis of glycoproteins in Candida albicans: Activity of mannosyl and glucosyl transferases (2000), Fungal Genet. Biol., 30, 127-133.
[Gartung 1994] Gartung, C.; Matern, S.; Matern, H. The submicrosomal localization of uridine 5'-diphosphate-glucose dolichyl-phosphate glucosyltransferase and bile acid glucosyltransferase in the human liver (1994), J. Hepatol., 20, 32-40.
[Bossuyt 1993] Bossuyt, X.; Blanckaert, N. Topology of nucleotide-sugar:dolichyl phosphate glycosyltransferases involved in the dolichol pathway for protein glycosylation in native rat liver microsomes (1993), Biochem. J., 296, 627-632.
[Heesen 1994] Heesen, S.; Lehle, L.; Weissmann, A.; Aebi, M. Isolation of the ALG5 locus encoding the UDP-glucose:dolichyl-phosphate glucosyltransferase from Saccharomyces cerevisiae (1994), Eur. J. Biochem., 224, 71-79.
[Rodriguez-Bonilla 1998] Rodriguez-Bonilla, J.; Vargas-Rodriguez, L.; Calvo-Mendez, C.; Flores-Carreon, A.; Lopez-Romero, E. Biosynthesis of glycoproteins in Candida albicans: Biochemical characterization of dolichol phosphate glucose synthase (1998), Antonie van Leeuwenhoek, 73, 373-380.
[Lopez-Romero 2000] Lopez-Romero, E.; Flores-Carreon, A.; Arroyo-Flores, B.L.; Torre-Bouscoulet, M.E.; Bravo-Torres, J.C.; Villagomez-Castro, J.C.; Balcazar-Orozco, R. Glycosyl transferases and glycosidases of glycoprotein biosynthesis with emphasis on Candida albicans and Entamoeba histolytica (2000), Recent Res. Dev. Microbiol., 4, 667-681.
[Haecker 2008] Haecker, A.; Bergman, M.; Neupert, C.; Moussian, B.; Luschnig, S.; Aebi, M.; Mannervik, M. Wollknauel is required for embryo patterning and encodes the Drosophila ALG5 UDP-glucose:dolichyl-phosphate glucosyltransferase (2008), Development, 135, 1745-1749.